L-lysine biosynthesis via DAP pathway in Thermosynechococcus vestitus (strain NIES-2133 / IAM M-273 / BP-1)

Class: Amino-acid biosynthesis

Sub-pathway: (S)-tetrahydrodipicolinate from L-aspartate
Step 3 of 4: 4-hydroxy-tetrahydrodipicolinate synthase, gene dapA (tlr1219), UniProt Q8DJK4, EC 4.3.3.7
  L-aspartate 4-semialdehyde + pyruvate = (2S,4S)-4-hydroxy-2,3,4,5-tetrahydrodipicolinate + H2O + H(+) [RHEA:34171]
  Location: Cytoplasm
  Evidence for the pathway: by sequence model
Step 4 of 4: 4-hydroxy-tetrahydrodipicolinate reductase, gene dapB (tll1987), UniProt Q8DHH2, EC 1.17.1.8
  (S)-2,3,4,5-tetrahydrodipicolinate + NAD(+) + H2O = (2S,4S)-4-hydroxy-2,3,4,5-tetrahydrodipicolinate + NADH + H(+) [RHEA:35323]
  (S)-2,3,4,5-tetrahydrodipicolinate + NADP(+) + H2O = (2S,4S)-4-hydroxy-2,3,4,5-tetrahydrodipicolinate + NADPH + H(+) [RHEA:35331]
  Location: Cytoplasm
  Evidence for the pathway: by sequence model

Sub-pathway: LL-2,6-diaminopimelate from (S)-tetrahydrodipicolinate (aminotransferase route)
Step 1 of 1: LL-diaminopimelate aminotransferase, gene dapL (tll2102), UniProt Q8DH57, EC 2.6.1.83
  (2S,6S)-2,6-diaminopimelate + 2-oxoglutarate = (S)-2,3,4,5-tetrahydrodipicolinate + L-glutamate + H2O + H(+) [RHEA:23988]
  Cofactors: pyridoxal 5'-phosphate
  Function: Involved in the synthesis of meso-diaminopimelate (m-DAP or DL-DAP), required for both lysine and peptidoglycan biosynthesis. Catalyzes the direct conversion of tetrahydrodipicolinate to LL-diaminopimelate.
  Evidence for the pathway: by sequence model

Sub-pathway: DL-2,6-diaminopimelate from LL-2,6-diaminopimelate
Step 1 of 1: Diaminopimelate epimerase, gene dapF (tll2294), UniProt Q8DGM2, EC 5.1.1.7
  (2S,6S)-2,6-diaminopimelate = meso-2,6-diaminopimelate [RHEA:15393]
  Location: Cytoplasm
  Function: Catalyzes the stereoinversion of LL-2,6-diaminopimelate (L,L-DAP) to meso-diaminopimelate (meso-DAP), a precursor of L-lysine and an essential component of the bacterial peptidoglycan.
  Evidence for the pathway: by sequence model
